Organism: Homo sapiens
Source: CORUM
Cell line: human peripheral blood
Purification: coimmunoprecipitation
Reference: PMID 16273101

Subunits (2):
- HNRNPD (heterogeneous nuclear ribonucleoprotein D): Heterogeneous nuclear ribonucleoprotein D0
- PIN1 (peptidylprolyl cis/trans isomerase, NIMA-interacting 1): Peptidyl-prolyl cis-trans isomerase NIMA-interacting 1

Complex: HNRNPD (p42)-PIN1 complex
Immunoprecipitation of eosinophil cytoplasmic lysates demonstrated an interaction between Pin1 and all four AUF1 isoforms. The data indicate that Pin1 is a critical regulator of cytokine mRNA turnover, which in turn controls the survival of activated eosinophils in the lungs of asthmatics. In addition, because AUF1 controls the decay of many other ARE mRNAs, Pin1 may be important in cytokine production by other activated cells as well. Pin1 is a key mediator of GM-CSF production and activated in vivo after allergen challenge. AUF1 / HNRNPD contains 4 isoforms/splice variants (isoform1=p45=Dx9=355aa, isoform2=p42=Dx4=336aa, isoform3=p40=Dx7=306aa, isoform4=p37=287aa).
Synonyms: AUF1 (p42)-PIN1 complex
Functions: cytokine activity; cytoplasm; granulocyte macrophage colony-stimulating factor production
